Caption: Metabolic network remodeling in salt-stressed wild barley (Hordeum spontaneum) 15-day-old leaves exposed to 500 mM NaCl at four intervals (0 h, 2 h, 12 h, 24 h) with temporal enrichment of KEGG pathway enzymes governing sugar phosphate and riboflavin biosynthesis under salt stress. Gene expression profiles identify upregulated enzymes driving the production of D-fructose-6P, D-ribulose-5P, D-ribose-5P, and riboflavin, illustrating cross-pathway coordination between carbohydrate metabolism and redox cofactor generation. Orange boxes highlight these pivotal end-products, while distinct color-coding delineates three metabolic trajectories, where two funneling carbon flux toward sugar phosphate intermediates and one directing synthesis of riboflavin. Further information is available in Figures S10, S13–S15, and S27
Paper: Temporal Dynamics of Gene Expression and Metabolic Rewiring in Wild Barley (Hordeum spontaneum) Under Salt Stress. Aala A. Abulfaraj, et al. Int J Mol Sci. 2026 Jan;27(1). PMC12786027, F5
Pathway figure: Temporal Dynamics of Gene Expression and Metabolic Rewiring in Wild Barley (Hordeum spontaneum) Under Salt Stress
